Reaction: 1,2-Diacyl-sn-glycerol(16:1(9Z)/20:5(5Z,8Z,11Z,14Z,17Z)) + Phosphatidylethanolamine(18:2(9Z,12Z)/16:1(9Z)) = 1-18:2(9Z,12Z)-2-lysophosphatidylethanolamine + Triacylglycerol (16:1(9Z)/20:5(5Z,8Z,11Z,14Z,17Z)/16:1(9Z))
Not balanced or not checked.
Compounds:
- 1,2-Diacyl-sn-glycerol(16:1(9Z)/20:5(5Z,8Z,11Z,14Z,17Z)) (MNXM1091529; biggM:12dgr1619Z205n3)
- Phosphatidylethanolamine(18:2(9Z,12Z)/16:1(9Z)) (MNXM1093890; biggM:pe182n61619Z)
- 1-18:2(9Z,12Z)-2-lysophosphatidylethanolamine (MNXM1091656; biggM:1agpe182)
- Triacylglycerol (16:1(9Z)/20:5(5Z,8Z,11Z,14Z,17Z)/16:1(9Z)) (MNXM1094203; biggM:tag1619Z205n31619Z)

The same reaction in each source database:
- BiGG: 1-18:2(9Z,12Z)-2-lysophosphatidylethanolamine + Triacylglycerol (16:1(9Z)/20:5(5Z,8Z,11Z,14Z,17Z)/16:1(9Z)) = 1,2-Diacyl-sn-glycerol(16:1(9Z)/20:5(5Z,8Z,11Z,14Z,17Z)) + Phosphatidylethanolamine(18:2(9Z,12Z)/16:1(9Z))

Names: Phospholipid: diacylglycerol acyltransferase (16:1(9Z)/20:5(5Z,8Z,11Z,14Z,17Z)/16:1(9Z))

Source identifiers: BiGG PLDAGAT_HDE_EPA_HDE_PE_16_c
MetaNetX MNXR161306
